Organism: Homo sapiens
Source: ICELLNET complex, subfamily

Members (13):
1. CSF1, CSF1R, FLT3, FLT3LG, IL34, KIT, KITLG, PDGFA, PDGFB, PDGFC, PDGFD, PDGFRA, PDGFRB

Category: RTK